Automatic matches of the figure's words to Homo sapiens gene names (unchecked): RXRA, RXRB, NR1I2, NFKBIA, MYD88, RXRG

Caption: Upon activation of TLRs-NF-κB by cecropin B, NF-κB p65 translocates into the nucleus and disrupts the binding of PXR-RXR-α heterodimers to its regulatory sites by interacting with RXR-α, which is the obligate partner of PXR; thereby suppressing CYP3A29 expression. Simultaneously, NF-κB p65 binds to the promoter region of PXR, leading to the repression of PXR. The downregulation of the expression of PXR results in the downregulation of the expression of CYP3A29.
Paper: Cecropin B Represses CYP3A29 Expression through Activation of the TLR2/4-NF-κB/PXR Signaling Pathway. Xiaoqiao Zhou, et al. Sci Rep. 2016;6:27876. PMC4906279, F7
Pathway figure: Cecropin B Represses CYP3A29 Expression through Activation of the TLR2/4-NFKB/PXR Signaling Pathway
